Beta-alanine metabolism in Homo sapiens
Subsystem of Human-GEM, a genome-scale metabolic model of Homo sapiens. It holds 16 reactions and 18 genes.

1. spermidine:oxygen oxidoreductase (spermidine-forming) (MAR04078), EC 1.5.3.17
   H2O + O2 + spermine -> 3-amino-propanal + H2O2 + spermidine  (cytosol)
   Genes: SMOX

2. aldehyde dehydrogenase (NAD(+)) (3-amino-propanal, NADP+) (MAR04079), EC 1.2.1.3
   3-amino-propanal + H2O + NADP+ -> beta-alanine + 2 H+ + NADPH  (cytosol)
   Genes: ALDH3A2 or ALDH2 or ALDH1B1 or ALDH9A1 or ALDH7A1

3. L-histidine:beta-alanine ligase (ADP-forming) (MAR04425), EC 6.3.2.11
   ATP + beta-alanine + histidine -> ADP + carnosine + H+ + Pi  (cytosol)
   Genes: CARNS1
   Evidence: PMID 448355, 487087

4. Nalpha-(beta-alanyl)-L-histidine hydrolase (MAR04427), EC 3.4.13.18, 3.4.13.20
   carnosine + H2O -> beta-alanine + histidine  (cytosol)
   Genes: CNDP2 or CNDP1
   Evidence: PMID 2334521, 4026801

5. aldehyde dehydrogenase (NAD(+)) (3-amino-propanal, NAD+) (MAR07993), EC 1.2.1.3
   3-amino-propanal + H2O + NAD+ -> beta-alanine + 2 H+ + NADH  (cytosol)
   Genes: ALDH3A2 or ALDH2 or ALDH1B1 or ALDH9A1 or ALDH7A1

6. spermidine:(acceptor) oxidoreductase (MAR07991)
   H2O + O2 + spermidine -> 1,3-diaminopropane + 4-aminobutanal + H2O2  (cytosol)

7. primary-amine oxidase (1,3-diaminopropane) (MAR07992), EC 1.4.3.21, 1.4.3.22
   1,3-diaminopropane + H2O + O2 -> 3-amino-propanal + H+ + H2O2 + NH3  (cytosol)
   Genes: AOC1 or AOC3 or AOC2
   Evidence: PMID 15035803, 8920635, 9653080

8. 4-aminobutanal:NAD+ 1-oxidoreductase (MAR04689), EC 1.2.1.19
   4-aminobutanal + H2O + NAD+ -> 4-aminobutyrate + 2 H+ + NADH  (cytosol)
   Genes: ALDH9A1

9. L-aspartate 1-carboxy-lyase (beta-alanine-forming) (MAR04174), EC 4.1.1.11, 4.1.1.15
   aspartate + H+ -> beta-alanine + CO2  (cytosol)
   Genes: GAD2
   Evidence: PMID 10411630, 12887686, 1516767, 2878977, 6387051, 6707648

10. beta-alanine:2-oxoglutarate aminotransferase (MAR04330), EC 2.6.1.55, 2.6.1.19
   3-oxopropanoate + glutamate <-> AKG + beta-alanine  (mitochondria)
   Genes: ABAT
   Evidence: PMID 10447691, 23842, 3113494, 3132542, 4154214, 4719123, 7851425

11. 3-ureidopropanoate amidohydrolase (MAR04347), EC 3.5.1.6
   3-ureidopropionate + H+ + H2O -> beta-alanine + CO2 + NH3  (cytosol)
   Genes: UPB1
   Evidence: PMID 10542323, 15638804, 3678231

12. 4-aminobutanal:NAD+ 1-oxidoreductase (MAR04688), EC 1.2.1.3, 1.2.1.19
   4-aminobutanal + H2O + NAD+ -> 4-aminobutyrate + 2 H+ + NADH  (mitochondria)
   Genes: ALDH3A2 or ALDH2 or ALDH1B1 or ALDH9A1 or ALDH7A1
   Evidence: PMID 2925663, 8155713, 8269919, 8786138, 9417993

13. 3-Hydroxypropionyl-CoA hydro-lyase (MAR04735), EC 4.2.1.17
   acrylyl-CoA + H2O <-> 3-hydroxypropionyl-CoA  (mitochondria)
   Genes: ECHS1
   Evidence: PMID 10671535

14. 3-hydroxyisobutyryl-CoA hydrolase (MAR00043), EC 3.1.2.4
   3-hydroxypropionyl-CoA + H2O -> CoA + H+ + hydracrylate  (cytosol)
   Genes: HIBCH
   Evidence: PMID 8824301

15. Beta-Aminopropion Aldehyde:NAD+ Oxidoreductase, Mitochondrial (MAR00088), EC 1.2.1.3
   3-amino-propanal + H2O + NAD+ -> beta-alanine + 2 H+ + NADH  (mitochondria)
   Genes: ALDH2 or ALDH1B1

16. propenoyl-CoA hydrolase, peroxisomal (MAR01655), EC 4.2.1.17
   acrylyl-CoA + H2O -> 3-hydroxypropionyl-CoA  (peroxisome)
   Genes: EHHADH
   Evidence: PMID 8188243

Genes: SMOX, ALDH3A2, ALDH2, ALDH1B1, ALDH9A1, ALDH7A1, GAD2, ABAT, UPB1, CARNS1, CNDP2, CNDP1, ECHS1, AOC1, AOC3, AOC2, HIBCH, EHHADH